Automatic matches of the figure's words to Homo sapiens gene names (unchecked): STAT3, EGFR, CASC9, ZNF596, LINC00115

Caption: IL-6/JAK/STAT3 signaling pathway. IL-6 binds to the IL-6 receptor α (IL-6Rα), thereby inducing the formation of a complex consisting of two molecules each of IL-6, IL-6R, and GP130. Formation of this complex leads to activation of the JAK/STAT3 signaling pathway, resulting in the transcription of STAT3 target genes. Some growth factors can also activate the JAK/STAT3 pathway. Soluble IL-6R (sIL-6R) can be generated by alternative splicing of IL6R mRNA. sIL-6R binds to IL-6 to form a complex that binds and induces dimerization of GP130, leading to activation of downstream signaling pathways. Once bound to gp130, STAT3 is phosphorylated by JAK at tyrosine 705, leading to STAT3 dimerization and nuclear translocation, followed by STAT3-mediated transcription of target genes. Some molecules, such as miR-181d, miR-124, miR-451a, miR-551-3p, and tyrosine phosphatase can inhibit the STAT3 pathway. MiR-211, miR-222, miR-147, and miR-30 can promote STAT3 gene expression. When STAT3 is activated, it can promote the function of downstream molecules. Abbreviations: miR, microRNA; EGFR, epidermal growth factor receptor; CTGFR, connective tissue growth factor receptor; PDGFR, platelet-derived growth factor receptor.
Paper: STAT3 Inhibitors: A Novel Insight for Anticancer Therapy of Pancreatic Cancer. Xin Li, et al. Biomolecules. 2022 Oct;12(10):1450. PMC9599947, F2
Pathway figure: STAT3 Inhibitors: A Novel Insight for Anticancer Therapy of Pancreatic Cancer
